Ortholog: cytochrome b translational activator protein CBS1, mitochondrial
KEGG ortholog K17664
Symbol: CBS1

Genes in model organisms:
* Saccharomyces cerevisiae (budding yeast): CBS1
